Curated chemical-gene interactions, Comparative Toxicogenomics Database
Organism: Homo sapiens

The compound results in increased expression of mRNA:
- BMP6, CXCL8, EREG, IL1A, IL1B, IL24, MET, PID1, SLPI (PMID 32816093)
- PTGS2 (PMID 10594327)

The compound results in decreased expression of protein:
- BCL2, CD44, CXCR4, ITGAL (PMID 16046235)
- BIRC2 (PMID 16104877)
- BIRC5 (PMID 16004971)

The compound results in increased activity of protein:
- BIRC2, BIRC5, CASP3, CASP7, CASP9 (PMID 16046235)

The compound results in decreased activity of protein:
- CYP1A2 (PMID 18816299)
- PTGS1 (PMID 9146894)
- PTGS2 (PMID 16004971)

The compound results in decreased expression of mRNA:
- BCL2 (PMID 16046235)
- HGF (PMID 10807402)

The compound affects the activity of protein:
- CYP4A11 (PMID 37499995)

Interactions in context:
- [Oxaliplatin co-treated with the compound] results in decreased expression of BIRC5 protein (PMID 16004971)
- the compound results in decreased expression of [ITGA4 protein binds to ITGB1 protein] (PMID 16046235)
- the compound inhibits the reaction [PTGS2 protein results in increased chemical synthesis of Dinoprostone] (PMID 16004971)
- [the compound results in decreased activity of PTGS2 protein] which results in decreased abundance of Dinoprostone (PMID 12417326)
- the compound inhibits the reaction [Arsenic Trioxide results in increased expression of SOX2 protein] (PMID 29396848)
- UGT1A10 protein results in increased glucuronidation of the compound (PMID 15535975)
- UGT1A3 protein results in increased glucuronidation of the compound (PMID 15535975)
- UGT1A9 protein results in increased glucuronidation of the compound (PMID 15535975)
- UGT2B7 protein results in increased glucuronidation of the compound (PMID 15535975)

Effects on cell and tissue processes:
- the compound affects cellular calcium ion homeostasis, in Neurons, Cell Line, Tumor (PMID 34748853)
- [the compound affects cellular calcium ion homeostasis] which results in increased abundance of Calcium, in Neurons, Cell Line, Tumor (PMID 34748853)
- the compound results in decreased cellular metabolic process, in Neurons, Cell Line, Tumor (PMID 34748853)
- [the compound results in increased histamine secretion mediated by IgE immunoglobulin] which results in increased secretion of Histamine, in Basophils (PMID 24153330)
- the compound affects reactive oxygen species metabolic process, in Neurons, Cell Line, Tumor (PMID 34748853)
- [the compound affects reactive oxygen species metabolic process] which results in decreased abundance of Reactive Oxygen Species, in Neurons, Cell Line, Tumor (PMID 34748853)

Compound: Etodolac (MeSH D017308)
